Organism: Homo sapiens

Complexes listed under this subunit:
- [this subunit] x2 [PDB; PDB:6k1b, PDB:6k19, PDB:6k18, PDB:6k1d, PDB:6k1e, PDB:6k1a, PDB:6k1c, PDB:6k17]

Subunit: EXD2